Pathway: glycerophospholipid metabolism
Organism: Streptococcus pyogenes serotype M12 (strain MGAS2096)

Class: Membrane lipid metabolism

Member: Glycerol-3-phosphate dehydrogenase [NAD(P)+], gene gpsA (MGAS2096_Spy0206), UniProt Q1JDQ0, EC 1.1.1.94
  dihydroxyacetone phosphate + NADH + H(+) => sn-glycerol 3-phosphate + NAD(+) [RHEA:11092]
  dihydroxyacetone phosphate + NADPH + H(+) => sn-glycerol 3-phosphate + NADP(+) [RHEA:11096]
  Location: Cytoplasm
  Evidence for the pathway: by sequence model
